Caption: Illustration of CPDC pathways attenuated by EA in the cerebellum. We found that EA at 1 mA, 2 Hz/20 min, and TRPV1 gene deletion can increase the expressions of TRPV1, Nav1.7, Nav1.8, GABAAα1, NMDAR1, and TrkB receptors in the AS-induced CPDC model, as observed in the AS + EA and AS + KO groups. Furthermore, the relevant increases in related responses cause effective increases in the signaling of pPI3K, pAkt, pERK, pmTOR, pPKCε, pPKAIIα, pNFκB, and pCREB under conditions of CPDC, and these serve to present a basic neuromodulatory pathway of CPDC, TRPV1 signaling, and the molecular function of EA.
Paper: TRPV1 Responses in the Cerebellum Lobules VI, VII, VIII Using Electroacupuncture Treatment for Chronic Pain and Depression Comorbidity in a Murine Model. Bernice Lottering, et al. Int J Mol Sci. 2021 May;22(9):5028. PMC8126051, F7
Pathway figure: TRPV1 Responses in the Cerebellum Lobules VI, VII, VIII Using Electroacupuncture Treatment for Chronic Pain and Depression Comorbidity in a Murine Model
